MNXR201236: reaction in the MetaNetX namespace

Reaction: (Z)-(2R)-2-hydroxy-3-butenyl-N-(sulfonatooxy)methanimidothioate (MNXM1368610) = (3R)-3-hydroxy-3-(thiiran-2-yl)propanenitrile (MNXM1374455) + sulfate (MNXM58)
Mass and charge balanced.

The same reaction in each source database:
- Rhea 69260: (Z)-(2R)-2-hydroxy-3-butenyl-N-(sulfonatooxy)methanimidothioate = (3R)-3-hydroxy-3-(thiiran-2-yl)propanenitrile + sulfate
